NR2F2-AS1 (Homo sapiens): relations recorded in Comparative Toxicogenomics Database
This database curates links between chemicals and genes. Its gene-to-gene pairs are inferred by rule, often only because both genes are linked to the same chemical, so the cited papers may not show a direct effect.

NR2F2-AS1 has its expression controlled by NOG [PMID 27188386].
NR2F2-AS1 is affected by Aflatoxin B2 alpha [PMID 30157460]; aflatoxin B1 [PMID 30157460]; aristolochic acid A [PMID 33212167]; benzo[a]pyrene [PMID 32234424]; bisphenol A [PMID 31601247]; dorsomorphin [PMID 27188386]; methylmercury chloride [PMID 27188386]; nickel atom [PMID 24768652, 25583101]; phenylmercury acetate [PMID 27188386]; propofol [PMID 35238236]; silicon dioxide [PMID 25895662]; sodium arsenite [PMID 34032870]; valproic acid [PMID 24383497, 27188386, 28001369].